EC 2.4.3.1: beta-galactoside alpha-(2,6)-sialyltransferase (BRENDA) (part 3 of 6)
Inhibitors (-) in Homo sapiens: CDP [Scudder 1981, Kuhn 2013]; CMP (competitive, less effective than CDP or CTP) [Scudder 1981]; CTP [Scudder 1981, Kuhn 2013]; Cu2+ (weak) [Scudder 1981]; EDTA (weak) [Scudder 1981]; Mn2+ (above 10 mM) [Scudder 1981]; no inhibition by N-ethylmaleimide [Scudder 1981]; UTP (0.25 mM, inhibition decreases at higher concentrations) [Scudder 1981]; the enzyme is inactivated by hypoxia [Hassinen 2019]; 5'-deoxy-5'-([[(3-phenoxyphenyl)(phosphono)methoxy]carbonyl]amino)cytidine [Montgomery 2017]; 5'-deoxy-5'-[4-[(3-phenoxyphenyl)(phosphono)methyl]-1H-1,2,3-triazol-1-yl]cytidine [Montgomery 2017]; 5'-O-[hydroxy[(2R)-2-(3-phenoxyphenyl)-2-phosphonoethyl]phosphoryl]cytidine [Montgomery 2017]; (20R)-ginsenoside Rg3 [Huang 2020]; (20R)-ginsenoside Rh2 [Huang 2020]; (20S)-ginsenoside Rg3 [Huang 2020]; (20S)-ginsenoside Rh2 [Huang 2020]
Ki in Homo sapiens: 0.18 mM for CMP [Scudder 1981]
KM in Homo sapiens: 0.0064 mM for asialo-fetuin (expressed as concentration of terminal galactosyl residues) [Scudder 1981]; 0.0205 mM for CMP-N-acetylneuraminate [Scudder 1981]; kinetics, several synthetic trisaccharides used as substrates [Van Dorst 1996]; 0.05 mM for CMP-N-acetylneuraminate [Nakamura 1997]; 0.16 mM for asialo-transferrin (recombinant enzyme) [Nakamura 1997]; 0.2 mM for asialo-alpha1-acid glycoprotein (recombinant enzyme) [Nakamura 1997]; 0.28 mM for asialo-alpha1-acid glycoprotein (recombinant enzyme) [Nakamura 1997]; 0.91 mM for nLc4Cer (recombinant enzyme) [Nakamura 1997]; 1.3 mM for pyridylamino-N-acetyllactosamine (recombinant enzyme) [Nakamura 1997]; 1.5 mM for pyridylamino-nLc4Cer (recombinant enzyme) [Nakamura 1997]; 102 mM for pyridylamino-lactose (recombinant enzyme) [Nakamura 1997]; several recombinant truncated mutants [Legaigneur 2001]; 0.555 mM for CMP-N-acetylneuraminate (recombinant enzyme) [Kim 2003]; 0.1 mM for CMP-N-acetylneuraminate (apparent value, recombinant enzyme, using pyridylamine-type 2H as cosubstrate, in 50 mM MES-NaOH buffer (pH 6.0), 1 mM MnCl2, at 37°C) [Korekane 2010]; 0.11 mM for CMP-N-acetylneuraminate (apparent value, recombinant enzyme, using pyridylaminyl-lacto-N-neotetraose as cosubstrate, in 50 mM MES-NaOH buffer (pH 6.0), 1 mM MnCl2, at 37°C) [Korekane 2010]; 0.9 mM for pyridylaminyl-lacto-N-neotetraose (recombinant enzyme, in 50 mM MES-NaOH buffer (pH 6.0), 1 mM MnCl2, at 37°C) [Korekane 2010]; 3.5 mM for pyridylamine-type 2H (recombinant enzyme, in 50 mM MES-NaOH buffer (pH 6.0), 1 mM MnCl2, at 37°C) [Korekane 2010]; 0.00146 mM for CMP-N-acetyl-beta-neuraminate (at pH 7.4 and 37°C) [Janesch 2019]
Specific activity in Homo sapiens: 1.6 µmol/min/mg (purified, recombinant from Sf9 insect cells) [Kim 2003]
Function in Homo sapiens: physiological function (reduced sialylation of serum IgA1 may result from decreased expression of ST6GALNAC2) [Ding 2009]; physiological function (the enzyme is responsible for alpha2,6-sialylated blood group type 2H antigen biosynthesis in human colon cancer cells) [Korekane 2010]; malfunction (enzyme down-regulation limits monocyte/macrophage lifespan by sensitizing cells to apoptosis via tumor necrosis factor receptor I hyposialylation) [Liu 2011]; physiological function (the enzyme regulates macrophage tumor necrosis factor alpha-induced apoptosis via alpha2-6 sialylation of the tumor necrosis factor receptor I death receptor. The enzyme inhibits phorbol-12-myristate-13-acetate-induced suppression of cell growth) [Liu 2011]; physiological function (the enzyme inhibits the colorectal cancer metastasis by stabilizing intercellular adhesion molecule-1 via sialylation) [Zhou 2019]; physiological function (the enzyme plays a fundamental role in growth, migration, and invasion of prostate cancer cells. Enzyme overexpression rescues the activation of the Hippo/YAP signaling pathway in prostate cancer cells) [Han 2019]; physiological function (in the hallmarks of cancer, the enzyme plays a role in resisting cell death, inducing angiogenesis, evading growth suppressors, activating invasion and metastasis, avoiding immune destruction, enabling replicative immortality, sustained proliferative signalling, tumor promoting inflammations, deregulating cellular energetics, and genome instability and mutation) [Garnham 2019]; malfunction (enzyme knockdown is sufficient to inhibit pancreatic cancer metastasis in pancreatic ductal adenocarcinoma) [Hsieh 2017]; physiological function (the enzyme regulates the invasiveness of pancreatic ductal adenocarcinomas in a fructose-responsive manner) [Hsieh 2017]
Expression in Homo sapiens: down-regulated (expression of ST6GALNAC2 in B peripheral lymphocytes is significantly lower in patients with IgA nephropathy than that in normal controls) [Ding 2009]; up-regulated (alpha2,6-ST activity in B lymphocytes is correlated positively with the level of alpha2,6-sialic acid in serum IgA1 in patients and controls) [Ding 2009]; up-regulated (the enzyme is up-regulated in human colon cancer) [Korekane 2010]; up-regulated (the enzyme expression is increased in cancer of colon, breast, cervix, choriocarcinomas, acute myeloid leukemias, liver, and brain) [Lu 2015]; down-regulated (alginate oligosaccharide inhibits the expressions of the enzyme both in mRNA levels and protein levels) [Han 2019]; down-regulated (low level of enzyme 1 mRNA is observed in high microsatellite instability patients with colorectal cancer) [Venturi 2019]; down-regulated (the enzyme is downregulated in bladder cancer) [Garnham 2019]; up-regulated (the enzyme is upregulated in numerous types of cancer (including cervical, colon, gastric, glioma, leukemia, liver, melanoma, pancreatic, prostate, breast and ovarian cancer)) [Garnham 2019]; up-regulated (fructose substitution upregulates the enzyme activity) [Hsieh 2017]; up-regulated (the expression level of the enzyme is increased in hepatocellular carcinoma tissues. Caveolin-1 upregulates the enyzme expression) [Chen 2021]
Localisation in Homo sapiens: microsome [Nemansky 1992]; cytosol [Bartholomew 1973]; deletion of the transmembrane fragment results in loss of acceptor preference [Legaigneur 2001]; Golgi membrane (the enzyme is a Golgi type II transmembrane glycosyltransferase) [Harduin-Lepers 2005]; Golgi complex (exogenous and endogenous ST6Gal I in the perinuclear Golgi of Hep3B-ST6Gal I and control Hep3B cells) [Kitazume 2009]; oxidative stress changes the intracellular localizations of ST6Gal I and BACE1, more disperse localizations [Kitazume 2009]; Golgi apparatus [Peanne 2011, Luley-Goedl 2016, Janesch 2019, Hassinen 2019]; nucleus [Chen 2021]
Source tissue in Homo sapiens: liver [Nemansky 1992, Van Dorst 1996, Nakamura 1997, Gross 1995, Kim 2003]; placenta [Nemansky 1992]; platelet [Bauvois 1984]; colostrum [Bartholomew 1973]; cervical epithelium [Scudder 1981]; Burkitt lymphoma cell (Daudi cell line) [Nakamura 1997]; myeloma cell line [Nakamura 1997]; U-266 cell (myeloma cell line) [Nakamura 1997]; K-562 cell (a leukemia cell line, the enzyme is expressed during the induction of megakaryocytic differentiation) [Choi 2007]; HEP-3B cell (BACE1 affects the alpha2,6-sialylation of proteins secreted from Hep-3B cells. Following BACE1 overexpression in Hep3B cells, the alpha2,6-sialylation of soluble secreted glycoproteins is significantly increased, whereas that of cell-surface glycoproteins remains unchanged) [Sugimoto 2007]; liver (ST6GalI protein level is negligibly decreased in moderate drinkers but decreases by 30% in heavy alcohol drinkers compared to non-drinkers. The appearance of asialoconjugates in alcoholics is possibly due to the down-regulation of ST6GalI gene expression) [Gong 2007]; blood serum (level of serum ST6Gal I in patients with chronic active hepatitis is significantly increased compared to that in patients with chronic persistent hepatitis. Serum level of ST6Gal I in hepatitis C patients is correlated with the activity of hepatic inflammation, but not with liver fibrosis) [Kitazume 2009]; B-lymphocyte [Ding 2009]; HeLa cell [Peanne 2011]; DLD-1 cell [Korekane 2010]; monocyte [Liu 2011]; U-937 cell [Liu 2011]; ovarian cancer cell [Tanaka 2010]; colorectal cancer cell [Zhou 2019, Venturi 2019]; SW-480 cell [Zhou 2019]; SW-620 cell [Zhou 2019]; DU-145 cell [Han 2019]; PC-3 cell [Han 2019]; prostate gland cancer cell [Han 2019]; SW-48 cell [Venturi 2019]; SW-948 cell [Venturi 2019]; carcinoma cell [Garnham 2019]; PANC-1 cell [Hsieh 2017]; pancreatic ductal adenocarcinoma cell [Hsieh 2017]; Hep-G2 cell [Huang 2020, Chen 2021]; hepatoma cell [Chen 2021]; Huh-7 cell [Chen 2021]; MHCC97-H cell [Chen 2021]; MHCC97-L cell [Chen 2021]; SMMC-7721 cell [Chen 2021]
Variants in Homo sapiens: construction of a chimeric enzyme with the N-terminal membrane portion of the rat core 2 beta1,6-GlcNAc-transferase, amino acid residues 1-52, and the residues 1-70 of the human alpha2,6-sialyltransferase, also FLAG-tagged, functional expression in CHO-K1 cells, broader acceptor substrate specificity than the wild-type [Legaigneur 2001]; the DELTA108 mutant enzyme shows only sialyl transferase activity with specificity for mono-sialylation and a Km value for 6'-sialyl-N-acetyl-D-lactosamine of 84 mM while the DELTA89 mutant show a Km value for 6'-sialyl-N-acetyl-D-lactosamine of 8.3 mM [Luley-Goedl 2016]; the truncated enzyme DELTA108 is active as alpha2,6-sialyltransferase and CMP-N-acetylneuraminate hydrolase [Ribitsch 2014]; C353A/C406A (enzymatically inactive) [Hassinen 2019]
Subunits in Homo sapiens: the enzymes contain four conserved peptide motifs: L/large, S/small, motif III, and motif VS/very small [Harduin-Lepers 2005]; x * 55000, the enzyme shows two bands at 55000 and 57000 Da, SDS-PAGE [Korekane 2010]; x * 57000, the enzyme shows two bands at 55000 and 57000 Da, SDS-PAGE [Korekane 2010]; x * 50000, SDS-PAGE [Liu 2011]; x * 38000, truncated enzyme DELTA89, SDS-PAGE [Kuhn 2013]; x * 40000, SDS-PAGE [Ribitsch 2014]; x * 56000, SDS-PAGE [Zhou 2019]; x * 40600, calculated from amino acid sequence [Janesch 2019]; x * 45000, SDS-PAGE [Hassinen 2019]; x * 47000, SDS-PAGE [Chen 2021]
Molecular weight in Homo sapiens: 55000 Da (x * 55000, the enzyme shows two bands at 55000 and 57000 Da, SDS-PAGE) [Korekane 2010]; 57000 Da (x * 57000, the enzyme shows two bands at 55000 and 57000 Da, SDS-PAGE) [Korekane 2010]; 50000 Da (x * 50000, SDS-PAGE) [Liu 2011]; 38000 Da [Kuhn 2013]; 40000 Da (x * 40000, SDS-PAGE) [Ribitsch 2014]
pH optimum in Homo sapiens: 6 (broad) [Scudder 1981]; 6.5 (assay at) [Van Dorst 1996, Kim 2003]
pH range in Homo sapiens: 5.2-7.4 (about half-maximal activity at pH 5.2 and 7.4) [Scudder 1981]
Temperature optimum in Homo sapiens: 37 °C (assay at) [Nemansky 1992, Bauvois 1984, Bartholomew 1973, Scudder 1981, Van Dorst 1996, Kim 2003]; 28 °C [Scudder 1981]
Stability in Homo sapiens: fractionation on Ultrogel AcA34 decreases activity, bovine serum albumin restores [Bauvois 1984]; glycerol, 20%, v/v, stabilizes [Bauvois 1984]; freeze-thawing, crude preparation, stable to [Scudder 1981]
Storage in Homo sapiens: 4°C, partially purified enzyme preparation in 20% glycerol, v/v, at least 1 week [Bauvois 1984]; -20°C, crude enzyme preparation, at least 3 months [Scudder 1981]
Crystal structure in Homo sapiens: sitting drop vapor diffusion, method truncated enzyme DELTA89 in complex with CMP using 0.1 M HEPES-NaOH pH 7.0, 20% (w/v) PEG 550 MME, 0.01 MCaCl2, 0.01 MMgCl2, or in complex with cytidine and phosphate using 0.1 M MES-NaOH pH 5.8, 20% (w/v) PEG 2000 MME, 0.01 M CaCl2, 0.01 M MgCl2 [Kuhn 2013]
Cloning in Homo sapiens: functional expression in Saccharomyces cerevisiae [Van Dorst 1996]; DNA sequence determination, functional overexpression of full length cDNA and fragment of residues 113-1227, the latter fused to staphylococcal protein A, in COS-1 cells [Nakamura 1997]; DNA sequence determination, expression of various truncated forms lacking the transmembrane fragment as FLAG-tagged proteins, the chimeric mutant, and the membrane-bound enzyme form in CHO-K1 cells [Legaigneur 2001]; expression in Pichia pastoris, entry in the secretory pathway, i.e. excretion of the soluble enzyme to the medium, by usage of the N-terminal signal sequence of Saccharomyces cerevisiae alpha-factor, no hyperglycosylation [Legaigneur 2001]; high level functional expression in Spodoptera frugiperda Sf9 insect cells via baculovirus infection using a vector that fuses the enzyme to the mouse IgM signal peptide and the IgG binding domain of the Staphylococcus aureus protein A at the N-terminus for secretion of the recombinant protein into the culture medium [Kim 2003]; DNA and amino acid sequence analysis, detailed phylogenetic analysis of the ST6GalNAc family and the four subfamilies, sialyltransferases show a common genetic origin, by successive duplications of an ancestral gene, followed by divergent evolution, overview [Harduin-Lepers 2005]; expression analysis [Choi 2007]; Hep3B cells stably expressing human BACE1-myc or ST6Gal I [Kitazume 2009]; expressed in Vero cells [Li 2011]; expressed in COS-1 cells [Korekane 2010]; expressed in Nicotiana tabacum suspension-cultured BY-2 cells [Kajiura 2011]; the truncated enzyme DELTA89 is expressed in HEK cells [Kuhn 2013]; the truncated DELTA89 and DELTA108 variants of the recombinant human enzyme are expressed in human embryonic kidney cells [Luley-Goedl 2016]; expressed in Pichia pastoris strain KM71H [Ribitsch 2014]; expressed in CHO cells [Marx 2018, Lalonde 2020]; expressed in Escherichia coli or HEK-293F cells [Janesch 2019]; expressed in COS-7 cells [Hassinen 2019]
Purification in Homo sapiens: partial, solubilized with Triton X-100 [Bauvois 1984]; recombinant from COS-1 cells [Nakamura 1997]; recombinant from cell culture medium after expression in insect cells [Kim 2003]; protein G Sepharose column chromatography [Korekane 2010]; S-Sepharose column chromatography, heparin Sepharose column chromatography, and Superdex 75 gel filtration [Kuhn 2013]
Application in Homo sapiens: synthesis (enzyme can be exploited as biocatalyst in the synthesis of interesting non-natural compounds, especially in view of chemical, regiospecific sialylation, chemo-enzymatic synthesis of modified carbohydrate ligands, and their suitability as probes for studying molecular recognition phenomena) [Van Dorst 1996]; medicine (the enzyme is associated with reduced recurrence-free intervals and a poorer overall survival in ovarian, prostate and pancreatic cancer) [Garnham 2019]; medicine (patients with pancreatic ductal adenocarcinoma expressing higher enzyme levels present poorer prognosis compared to other groups) [Hsieh 2017]; medicine (increased enzyme expression in hepatocellular carcinoma tissues correlates with poor prognosis) [Chen 2021]
Names used in Homo sapiens: ST6Gal I-IV subfamilies of the sialyltransferase family ST6Gal [Harduin-Lepers 2005]; ST6Gal [Harduin-Lepers 2005, Hsieh 2017]; CMP-NeuAc:lactosylceramide alpha2,3-sialyltransferase [Choi 2007]; GM3 synthase [Choi 2007, Tanaka 2010]; lactosylceramide alpha2,3-sialyltransferase [Choi 2007]; beta-galactoside alpha2,6-sialyltransferase I [Sugimoto 2007, Chen 2021]; ST6Gal I [Sugimoto 2007, Kitazume 2009, Korekane 2010, Lu 2015, Montgomery 2017]; ST6GalI [Gong 2007, Huang 2020]; beta-galactoside alpha2,6-sialyltransferase [Kitazume 2009]; alpha2,6-sialyltransferase [Ding 2009, Korekane 2010, Kajiura 2011, Tanaka 2010, Lalonde 2020]; alpha2,6-ST [Ding 2009, Lalonde 2020]; ST6GALNAC2 [Ding 2009]; alpha2,6-sialyltransferase 1 [Peanne 2011]; ST6Gal1 [Peanne 2011, Marx 2018, Zhou 2019, Venturi 2019, Janesch 2019, Garnham 2019]; alpha-2,6-sialyltransferase [Li 2011, Kuhn 2013, Ribitsch 2014, Hassinen 2019]; SIAT1 [Li 2011]; beta-galactoside alpha2-6-sialyltransferase-1 [Liu 2011]; ST6Gal-I [Liu 2011, Kuhn 2013, Luley-Goedl 2016, Ribitsch 2014, Hassinen 2019, Chen 2021]; alpha26SAT [Tanaka 2010]; Laccer sialyltransferase [Tanaka 2010]; beta-galactoside alpha-2,6-sialyltransferase I [Kuhn 2013, Montgomery 2017]; beta-galactoside alpha2,6 sialyltransferase I [Luley-Goedl 2016]; beta-galactoside alpha2,6 sialyltransferase 1 [Lu 2015]; beta-galactoside alpha-2,6-sialyltransferase 1 [Marx 2018]; beta-galactoside alpha2,6-sialyltranferase 1 [Zhou 2019]; beta-galactoside alpha2,6-sialyltransferase 1 [Han 2019, Hsieh 2017]; ST6Gal-1 [Han 2019]; alpha2,6-ST I [Janesch 2019]; beta-galactoside alpha-2,6-sialyltransferase [Lalonde 2020]; ST6 [Lalonde 2020]; ST6 beta-galactoside alpha-2,6-sialyltransferase 1 [Garnham 2019]; ST3GalI [Huang 2020]

Protein in Bos taurus: studied in [Beyer 1979, Bartholomew 1973, Paulson 1977a, Paulson 1977b, Katorcha 2017, Schachter 1983]; calf [Spiro 1968]; ST6GAL2 (A5D7T4), St6 Gal I (O18974) (ST6GAL2 (A5D7T4): ST6GAL2, fragment; St6 Gal I (O18974): ST6GAL1) [Harduin-Lepers 2005]; ST6GAL2 (A5D7T4) [Laporte 2009]; ST6GAL1 (Q2KIW7) [Hashiba 2016]
Reaction and mechanism in Bos taurus: CMP-N-acetyl-beta-neuraminate + beta-D-galactosyl-R = CMP + N-acetyl-alpha-neuraminyl-(2->6)-beta-D-galactosyl-R (mechanism) [Paulson 1977b]
Natural substrates and products in Bos taurus: CMP-N-acetylneuraminate + beta-D-galactosyl-1,4-N-acetyl-beta-D-glucosaminyl-R -> CMP + alpha-N-acetylneuraminyl-2,6-beta-D-galactosyl-1,4-N-acetyl-beta-D-glucosaminyl-R (R: glycoprotein or glycopeptide) [Spiro 1968]; CMP-N-acetylneuraminate + beta-D-galactosyl-1,4-N-acetyl-beta-D-glucosaminyl-R -> CMP + alpha-N-acetylneuraminyl-2,6-beta-D-galactosyl-1,4-N-acetyl-beta-D-glucosaminyl-R (one of a group of glycosyltransferases which act to assemble the carbohydrate units of thyroglobulin) [Spiro 1968]; CMP-N-acetylneuraminate + beta-D-galactosyl-1,4-N-acetyl-beta-D-glucosaminyl-R -> CMP + alpha-N-acetylneuraminyl-2,6-beta-D-galactosyl-1,4-N-acetyl-beta-D-glucosaminyl-R (final step in synthesis of serum-type glycoproteins) [Bartholomew 1973]; CMP-NeuNAc + Galbeta(1->4)GIcNAc-R -> CMP + NeuNAcalpha(2->6)Galbeta(l->4)GlcNAc-R [Schachter 1983]
Substrates and products in Bos taurus: CMP-N-acetylneuraminate + asialo-transferrin -> CMP + transferrin [Beyer 1979, Bartholomew 1973]; CMP-N-acetylneuraminate + beta-D-galactosyl-1,4-N-acetyl-beta-D-glucosaminyl-R -> CMP + alpha-N-acetylneuraminyl-2,6-beta-D-galactosyl-1,4-N-acetyl-beta-D-glucosaminyl-R (acceptor substrate specificity) [Beyer 1979, Spiro 1968, Bartholomew 1973, Paulson 1977b]; CMP-N-acetylneuraminate + beta-D-galactosyl-1,4-N-acetyl-beta-D-glucosaminyl-R -> CMP + alpha-N-acetylneuraminyl-2,6-beta-D-galactosyl-1,4-N-acetyl-beta-D-glucosaminyl-R (sialic acid is linked to C-6 of the galactose residue) [Beyer 1979, Spiro 1968, Bartholomew 1973, Paulson 1977a, Paulson 1977b]; CMP-N-acetylneuraminate + asialo-fetuin -> CMP + fetuin [Spiro 1968, Bartholomew 1973, Paulson 1977b]; CMP-N-acetylneuraminate + asialo-thyroglobulin glycopeptide -> CMP + thyroglobulin glycopeptide [Spiro 1968]; CMP-N-acetylneuraminate + beta-D-galactosyl-1,4-N-acetyl-beta-D-glucosaminyl-R -> CMP + alpha-N-acetylneuraminyl-2,6-beta-D-galactosyl-1,4-N-acetyl-beta-D-glucosaminyl-R (transfers sialic acid to the terminal galactose residue of asialo-gyloproteins and peptides) [Spiro 1968]; CMP-N-acetylneuraminate + beta-D-galactosyl-1,4-N-acetyl-beta-D-glucosaminyl-R -> CMP + alpha-N-acetylneuraminyl-2,6-beta-D-galactosyl-1,4-N-acetyl-beta-D-glucosaminyl-R (high molecular weight substrates are more efficient acceptors than low molecular weight substrates) [Spiro 1968, Bartholomew 1973]; CMP-N-acetylneuraminate + fetuin -> ? (glycopeptides) [Spiro 1968]; CMP-N-acetylneuraminate + lactose -> CMP + 6'-sialyllactose (no activity) [Spiro 1968]; no activity with galactosylhydroxylysine and its derivatives, or galactose-containing oligosaccharides linked to Ser/Thr-glycopeptide of earthworm cuticle collagen [Spiro 1968]; no transfer to terminal N-acetyl-D-galactosamine [Spiro 1968]; no activity with submaxillary asialo-mucin [Spiro 1968]; galactose-free glycopeptides are poor substrates [Spiro 1968]; no activity with galactose, lactose and N-acetyllactose [Spiro 1968]; CMP-N-acetylneuraminate + asialo-orosomucoid -> CMP + orosomucoid (best substrate) [Bartholomew 1973, Paulson 1977b]; CMP-N-acetylneuraminate + asialo-orosomucoid -> CMP + orosomucoid (i.e. asialo-alpha1 acid glycoprotein) [Bartholomew 1973, Paulson 1977b]; CMP-N-acetylneuraminate + beta-D-galactosyl-1,4-N-acetyl-beta-D-glucosamine -> CMP + alpha-N-acetylneuraminyl-2,6-beta-D-galactosyl-1,4-N-acetyl-beta-D-glucosamine (i.e. N-acetyllactosamine) [Bartholomew 1973, Paulson 1977b]
Substrates and products in Bos taurus: CMP-N-acetylneuraminate + beta-D-galactosyl-1,4-N-acetyl-beta-D-glucosamine -> CMP + alpha-N-acetylneuraminyl-2,6-beta-D-galactosyl-1,4-N-acetyl-beta-D-glucosamine (most active disaccharide substrate) [Bartholomew 1973]; CMP-N-acetylneuraminate + lactose -> CMP + 6'-sialyllactose [Bartholomew 1973]; CMP-N-acetylneuraminate + submaxillary asialo-mucin -> CMP + submaxillary mucin (poor substrates, no activity with ovine acceptor) [Bartholomew 1973]; no activity with ovine submaxillary asialo-mucin [Bartholomew 1973, Paulson 1977b]; CMP-N-acetylneuraminate + asialo-orosomucoid -> CMP + orosomucoid [Paulson 1977a]; CMP-N-acetylneuraminate + asialo-immunoglobulin G -> CMP + immunoglobulin G [Paulson 1977b]; CMP-N-acetylneuraminate + asialo-immunoglobulin M -> CMP + immunoglobulin M [Paulson 1977b]; CMP-N-acetylneuraminate + beta-D-galactosyl-1,4-N-acetyl-beta-D-glucosamine -> CMP + alpha-N-acetylneuraminyl-2,6-beta-D-galactosyl-1,4-N-acetyl-beta-D-glucosamine (best substrate) [Paulson 1977b]; CMP-N-acetylneuraminate + beta-D-galactosyl-1,4-N-acetyl-beta-D-glucosaminyl-R -> CMP + alpha-N-acetylneuraminyl-2,6-beta-D-galactosyl-1,4-N-acetyl-beta-D-glucosaminyl-R (R: glycoprotein or glycopeptide) [Paulson 1977b]; CMP-N-acetylneuraminate + beta-D-galactosyl-1,4-N-acetyl-beta-D-glucosaminyl-R -> CMP + alpha-N-acetylneuraminyl-2,6-beta-D-galactosyl-1,4-N-acetyl-beta-D-glucosaminyl-R (strictly specific for CMP-N-acetylneuraminate, forms only alpha2,6-linkages) [Paulson 1977b]; CMP-N-acetylneuraminate + fetuin -> ? [Paulson 1977b]; CMP-N-acetylneuraminate + lactose -> CMP + 6'-sialyllactose (poor substrate) [Paulson 1977b]; no activity with beta-methyl-L-arabinopyranoside [Paulson 1977b]; no activity with antifreeze glycoprotein [Paulson 1977b]; poor substrates are the beta-1,3- or beta-1,6-derivatives of beta-D-galactosyl-1,4-N-acetyl-beta-D-glucosamine [Paulson 1977b]; asialo-alpha1-acidglycoprotein + CMP-Neu5Ac -> ? (membrane-bound and soluble protein, 34% and 25% relative activity, respectively) [Laporte 2009]; Galbeta(1,4)GlcNAc-octyl + CMP-Neu5Ac -> ? (membrane-bound and soluble protein, 100% relative activity) [Laporte 2009]; GalNAcbeta(1,4)GlcNAc-octyl + CMP-Neu5Ac -> ? (membrane-bound and soluble protein, 312% and 346% relative activity, respectively) [Laporte 2009]; the enzyme uses the LacdiNAc structure (GalNAcbeta1,4GlcNAc) as a better acceptor substrate than the type II (Galbeta1-4GlcNAc) disaccharide. The enzyme's efficiency is improved when the acceptor substrate is provided as a free oligosaccharide rather than as a protein-bound oligosaccharide. No activity with alpha1-acidglycoprotein and Galbeta13GlcNAc-octyl [Laporte 2009]
Substrates and products in Bos taurus: CMP-N-acetylneuraminate + galactin-1 -> CMP + ? [Hashiba 2016]; CMP-N-acetyl-beta-neuraminate + PrPc -> CMP + ? [Katorcha 2017]; CMP-N-acetyl-beta-neuraminate + PrPSc -> CMP + ? (brain-, spleen- and N2a-cell-derived PrPSc is predominantly 2,6-sialylated) [Katorcha 2017]; CMP-NeuNAc + Galbeta(1-3)GlcNAc -> ? [Schachter 1983]; CMP-NeuNAc + Galbeta(l->6)GlcNAc -> ? [Schachter 1983]; CMP-NeuNAc + lactose -> ? [Schachter 1983]; CMP-NeuNAc + N-acetyllactosamine -> ? [Schachter 1983]; the enzyme prefers to attach sialic acid to the Gal on the Manalpha(1->3)-arm of the core. Galbeta(l->4)GlcNAc and glycopeptides and glycoproteins with Galbeta(l->4)GlcNAc termini are the only good acceptors. Galbeta(l->3)GalNAc-terminal glycoproteins are not acceptors for enzyme [Schachter 1983]
Metals and ions in Bos taurus: MgCl2 (no stimulation) [Spiro 1968, Bartholomew 1973]; no metal ion requirement [Spiro 1968, Bartholomew 1973]
Activators (+) in Bos taurus: EDTA (no activation) [Spiro 1968]
Inhibitors (-) in Bos taurus: EDTA (no inhibition) [Spiro 1968]; PCMB (weak) [Spiro 1968]; N-acetyllactosamine (with asialo-alpha1 acid glycoprotein as substrate) [Paulson 1977b]
KM in Bos taurus: 0.27 mM for CMP-N-acetylneuraminate [Spiro 1968]; 0.59 mM for asialo-thyroglobulin glycopeptides [Spiro 1968]; kinetic mechanism [Paulson 1977b]; 12 mM for N-acetyllactosamine [Paulson 1977b]; 0.97 mM for GalNAcbeta(1,4)GlcNAc-octyl (soluble protein, at 37°C) [Laporte 2009]; 1.09 mM for GalNAcbeta(1,4)GlcNAc-octyl (membrane-bound protein, at 37°C) [Laporte 2009]; 2.04 mM for Galbeta(1,4)GlcNAc-octyl (soluble protein, at 37°C) [Laporte 2009]; 2.12 mM for Galbeta(1,4)GlcNAc-octyl (membrane-bound protein, at 37°C) [Laporte 2009]
Specific activity in Bos taurus: 0.0009 µmol/min/mg (partially purified enzyme) [Bartholomew 1973]; 26-28 µmol/min/mg (purified enzyme) [Paulson 1977a]
Function in Bos taurus: physiological function (alpha2,6-sialylation mediated by ST6Gal II can contribute to organism's response to infections) [Laporte 2009]; physiological function (the physiological function of the enzyme is almost certainly the synthesis of the NeuNAcalpha(2->6)Galbeta(l->4)GlcNAc-antennae of complex N-glycosyl oligosaccharides) [Schachter 1983]
Expression in Bos taurus: up-regulated (ST6Gal II gene is upregulated in cells stimulated by interleukin-6, whereas interleukin-1 and TNFalpha treatments have no effect on the expression of ST6Gal II. Inflammatory response induced by interleukin-6 treatment provokes an overexpression of ST6Gal II at 24 h and 48 h of treatment, its expression level in the treated cells is 2.5- and 5.6fold higher than in the control, respectively) [Laporte 2009]; down-regulated (prostaglandin F2alpha treatment for 72 h enhances the expression of enzyme mRNA) [Hashiba 2016]
Localisation in Bos taurus: membrane [Spiro 1968]; cytosol [Bartholomew 1973, Paulson 1977a]; Golgi membrane (the enzyme is a Golgi type II transmembrane glycosyltransferase) [Harduin-Lepers 2005]; cytosol (has a short cytosolic region of 11 amino acids (M1-G11)) [Laporte 2009]; membrane (is a type II membrane-bound protein with a short cytosolic region of 11 amino acids (M1-G11), a single transmembrane region of 19 amino acids (M12-F30) and a luminal domain of 465 amino acids (T31-A495)) [Laporte 2009]

References:
[Beyer 1979] Beyer, T.A.; Rearick, J.I.; Paulson, J.C.; Prieels, J.P.; Sadler, J.E.; Hill, R.L. Biosynthesis of mammalian glycoproteins. Glycosylation pathways in the synthesis of the nonreducing terminal sequences (1979), J. Biol. Chem., 254, 12531-12541.
[Nemansky 1992] Nemansky, M.; Schiphorst, W.E.C.M.; Koeleman, C.A.M.; Van den Eijnden, D.H. Human liver and human placenta both contain CMP-NeuAc:Gal beta 1-->4GlcNAc-R alpha 2-->3- as well as alpha 2-->6-sialyltransferase activity (1992), FEBS Lett., 312, 31-36.
[Bauvois 1984] Bauvois, B.; Montreuil, J.; Verbert, A. Characterization of a sialyl alpha 2-3 transferase and a sialyl alpha 2-6 transferase from human platelets occurring in the sialylation of the N-glycosylproteins (1984), Biochim. Biophys. Acta, 788, 234-240.
[Spiro 1968] Spiro, M.J.; Spiro, R.G. Glycoprotein biosynthesis: studies on thyroglobulin. Thyroid sialyltransferase (1968), J. Biol. Chem., 243, 6520-6528.
[Bartholomew 1973] Bartholomew, B.A.; Jourdian, G.W.; Roseman, S. The sialic acids. XV. Transfer of sialic acid to glycoproteins by a sialyltransferase from colostrum (1973), J. Biol. Chem., 248, 5751-5762.
[Paulson 1977a] Paulson, J.C.; Beranek, W.E.; Hill, R.L. Purification of a sialyltransferase from bovine colostrum by affinity chromatography on CDP-agarose (1977), J. Biol. Chem., 252, 2356-2362.
[Paulson 1977b] Paulson, J.C.; Rearick, J.I.; Hill, R.L. Enzymatic properties of beta-D-galactoside alpha2 leads to 6 sialytransferase from bovine colostrum (1977), J. Biol. Chem., 252, 2363-2371.
[Scudder 1981] Scudder, P.R.; Chantler, E.N. Glycosyltransferases of the human cervical epithelium. II. Characterization of a CMP-N-acetylneuraminate: galactosyl-glycoprotein sialyltransferase (1981), Biochim. Biophys. Acta, 660, 136-141.
[Van Dorst 1996] Van Dorst, J.A.L.M.; Tikkanen, J.M.; Krezdorn, C.H.; Streiff, M.B.; Berger, E.G.; Van Kuik, J.A.; Kamerling, J.P.; Vliegenthart, J.F.G. Exploring the substrate specificities of alpha-2,6- and alpha-2,3-sialyltransferases using synthetic acceptor analogs (1996), Eur. J. Biochem., 242, 674-681.
[Nakamura 1997] Nakamura, M.; Tsunoda, A.; Yanagisawa, K.; Furukawa, Y.; Kikuchi, J.; Iwase, S.; Sakai, T.; Larson, G.; Saito, M. CMP-NeuAc:Galbeta1->4GlcNAc alpha2->6sialyltransferase catalyzes NeuAc transfer to glycolipids (1997), J. Lipid Res., 38, 1795-1806.
[Gross 1995] Gross, H.J.; Brossmer, R. Enzymic transfer of sialic acids modified at C-5 employing four different sialyltransferases (1995), Glycoconjugate J., 12, 739-746.
[Legaigneur 2001] Legaigneur, P.; Breton, C.; El Battari, A.; Guillemot, J.C.; Auge, C.; Malissard, M.; Berger, E.G.; Ronin, C. Exploring the acceptor substrate recognition of the human beta-galactoside alpha 2,6-sialyltransferase (2001), J. Biol. Chem., 276, 21608-21617.
[Kim 2003] Kim, H.G.; Yang, S.M.; Lee, Y.C.; Do, S.I.; Chung, I.S.; Yang, J.M. High-level expression of human glycosyltransferases in insect cells as biochemically active form (2003), Biochem. Biophys. Res. Commun., 305, 488-493.
[Harduin-Lepers 2005] Harduin-Lepers, A.; Mollicone, R.; Delannoy, P.; Oriol, R. The animal sialyltransferases and sialyltransferase-related genes: a phylogenetic approach (2005), Glycobiology, 15, 805-817.
[Choi 2007] Choi, H.J.; Park, Y.G.; Kim, C.H. Lactosylceramide alpha2,3-sialyltransferase is induced via a PKC/ERK/CREB-dependent pathway in K562 human leukemia cells (2007), Mol. Cell, 23, 138-144.
[Sugimoto 2007] Sugimoto, I.; Futakawa, S.; Oka, R.; Ogawa, K.; Marth, J.D.; Miyoshi, E.; Taniguchi, N.; Hashimoto, Y.; Kitazume, S. beta-Galactoside alpha2,6-sialyltransferase I cleavage by BACE1 enhances the sialylation of soluble glycoproteins. A novel regulatory mechanism for alpha2,6-sialylation (2007), J. Biol. Chem., 282, 34896-34903.
[Gong 2007] Gong, M.; Garige, M.; Hirsch, K.; Lakshman, M.R. Liver Galbeta 1,4GlcNAc alpha 2,6-sialyltransferase is down-regulated in human alcoholics: possible cause for the appearance of asialoconjugates (2007), Metab. Clin. Exp., 56, 1241-1247.
[Laporte 2009] Laporte, B.; Gonzalez-Hilarion, S.; Maftah, A.; Petit, J.M. The second bovine beta-galactoside-alpha2,6-sialyltransferase (ST6Gal II): genomic organization and stimulation of its in vitro expression by IL-6 in bovine mammary epithelial cells (2009), Glycobiology, 19, 1082-1093.
[Kitazume 2009] Kitazume, S.; Oka, R.; Ogawa, K.; Futakawa, S.; Hagiwara, Y.; Takikawa, H.; Kato, M.; Kasahara, A.; Miyoshi, E.; Taniguchi, N.; Hashimoto, Y. Molecular insights into beta-galactoside alpha2,6-sialyltransferase secretion in vivo (2009), Glycobiology, 19, 479-487.
[Ding 2009] Ding, J.X.; Xu, L.X.; Zhu, L.; Lv, J.C.; Zhao, M.H.; Zhang, H.; Wang, H.Y. Activity of alpha2,6-sialyltransferase and its gene expression in peripheral B lymphocytes in patients with IgA nephropathy (2009), Scand. J. Immunol., 69, 174-180.
[Peanne 2011] Peanne, R.; Legrand, D.; Duvet, S.; Mir, A.M.; Matthijs, G.; Rohrer, J.; Foulquier, F. Differential effects of lobe A and lobe B of the Conserved Oligomeric Golgi complex on the stability of (beta)1,4-galactosyltransferase 1 and (alpha)2,6-sialyltransferase 1 (2011), Glycobiology, 21, 864-876.
[Li 2011] Li, N.; Qi, Y.; Zhang, F.Y.; Yu, X.H.; Wu, Y.G.; Chen, Y.; Jiang, C.L.; Kong, W. Overexpression of alpha-2,6 sialyltransferase stimulates propagation of human influenza viruses in Vero cells (2011), Acta Virol., 55, 147-153.
[Korekane 2010] Korekane, H.; Matsumoto, A.; Ota, F.; Hasegawa, T.; Misonou, Y.; Shida, K.; Miyamoto, Y.; Taniguchi, N. Involvement of ST6Gal I in the biosynthesis of a unique human colon cancer biomarker candidate, alpha2,6-sialylated blood group type 2H (ST2H) antigen (2010), J. Biochem., 148, 359-370.
[Liu 2011] Liu, Z.; Swindall, A.F.; Kesterson, R.A.; Schoeb, T.R.; Bullard, D.C.; Bellis, S.L. ST6Gal-I regulates macrophage apoptosis via alpha2-6 sialylation of the TNFR1 death receptor (2011), J. Biol. Chem., 286, 39654-39662.
[Kajiura 2011] Kajiura, H.; Misaki, R.; Fujiyama, K.; Seki, T. Stable coexpression of two human sialylation enzymes in plant suspension-cultured tobacco cells (2011), J. Biosci. Bioeng., 111, 471-477.
[Tanaka 2010] Tanaka, K.; Mikami, M.; Aoki, D.; Kiguchi, K.; Ishiwata, I.; Iwamori, M. Expression of alpha2,6-sialic acid-containing and Lewis-active glycolipids in several types of human ovarian carcinomas (2010), Oncol. Lett., 1, 1061-1066.
[Kuhn 2013] Kuhn, B.; Benz, J.; Greif, M.; Engel, A.M.; Sobek, H.; Rudolph, M.G. The structure of human alpha-2,6-sialyltransferase reveals the binding mode of complex glycans (2013), Acta Crystallogr. Sect. D, 69, 1826-1838.
[Luley-Goedl 2016] Luley-Goedl, C.; Schmoelzer, K.; Thomann, M.; Malik, S.; Greif, M.; Ribitsch, D.; Jung, C.; Sobek, H.; Engel, A.; Mueller, R.; Schwab, H.; Nidetzky, B. Two N-terminally truncated variants of human beta-galactoside alpha2,6 sialyltransferase I with distinct properties for invitro protein glycosylation (2016), Glycobiology, 26, 1097-1106.
[Ribitsch 2014] Ribitsch, D.; Zitzenbacher, S.; Augustin, P.; Schmoelzer, K.; Czabany, T.; Luley-Goedl, C.; Thomann, M.; Jung, C.; Sobek, H.; Mueller, R.; Nidetzky, B.; Schwab, H. High-quality production of human alpha-2,6-sialyltransferase in Pichia pastoris requires control over N-terminal truncations by host-inherent protease activities (2014), Microb. Cell Fact., 13, 138.
[Lu 2015] Lu, J.; Gu, J. Significance of beta-galactoside alpha2,6 sialyltranferase 1 in cancers (2015), Molecules, 20, 7509-7527.
[Hashiba 2016] Hashiba, K.; Nio-Kobayashi, J.; Sano, M.; Maeda, M.; Kimura, Y.; Yamamoto, Y.; Kimura, K.; Okuda, K. Possible contribution of alpha2,6-sialylation to luteolysis in cows by inhibiting the luteotropic effects of galectin-1 (2016), Biol. Reprod., 95, 17 .
[Marx 2018] Marx, N.; Gruenwald-Gruber, C.; Bydlinski, N.; Dhiman, H.; Ngoc Nguyen, L.; Klanert, G.; Borth, N. CRISPR-based targeted epigenetic editing enables gene expression modulation of the silenced beta-galactoside alpha-2,6-sialyltransferase 1 in CHO cells (2018), Biotechnol. J., 13, e1700217 .
[Zhou 2019] Zhou, L.; Zhang, S.; Zou, X.; Lu, J.; Yang, X.; Xu, Z.; Shan, A.; Jia, W.; Liu, F.; Yan, X.; Su, H.; Liang, T.; Zheng, M.; Zhang, Y.; Feng, B. The beta-galactoside alpha2,6-sialyltranferase 1 (ST6GAL1) inhibits the colorectal cancer metastasis by stabilizing intercellular adhesion molecule-1 via sialylation (2019), Cancer Manag. Res., 11, 6185-6199 .
[Han 2019] Han, Y.; Zhang, L.; Yu, X.; Wang, S.; Xu, C.; Yin, H.; Wang, S. Alginate oligosaccharide attenuates alpha2,6-sialylation modification to inhibit prostate cancer cell growth via the Hippo/YAP pathway (2019), Cell Death Dis., 10, 374 .
[Katorcha 2017] Katorcha, E.; Baskakov, I. Analyses of N-linked glycans of PrPSc revealed predominantly 2,6-linked sialic acid residues (2017), FEBS J., 284, 3727-3738 .
[Venturi 2019] Venturi, G.; Gomes Ferreira, I.; Pucci, M.; Ferracin, M.; Malagolini, N.; Chiricolo, M.; Dall'Olio, F. Impact of sialyltransferase ST6GAL1 overexpression on different colon cancer cell types (2019), Glycobiology, 29, 684-695 .
[Janesch 2019] Janesch, B.; Saxena, H.; Sim, L.; Wakarchuk, W.W. Comparison of alpha2,6-sialyltransferases for sialylation of therapeutic proteins (2019), Glycobiology, 29, 735-747 .
[Lalonde 2020] Lalonde, M.E.; Koyuturk, I.; Brochu, D.; Jabbour, J.; Gilbert, M.; Durocher, Y. Production of alpha2,6-sialylated and non-fucosylated recombinant alpha-1-antitrypsin in CHO cells (2020), J. Biotechnol., 307, 87-97 .
[Garnham 2019] Garnham, R.; Scott, E.; Livermore, K.; Munkley, J. ST6GAL1 A key player in cancer (2019), Oncol. Lett., 18, 983-989 .
[Hsieh 2017] Hsieh, C.C.; Shyr, Y.M.; Liao, W.Y.; Chen, T.H.; Wang, S.E.; Lu, P.C.; Lin, P.Y.; Chen, Y.B.; Mao, W.Y.; Han, H.Y.; Hsiao, M.; Yang, W.B.; Li, W.S.; Sher, Y.P.; Shen, C.N. Elevation of beta-galactoside alpha2,6-sialyltransferase 1 in a fructoseresponsive manner promotes pancreatic cancer metastasis (2017), Oncotarget, 8, 7691-7709 .
[Hassinen 2019] Hassinen, A.; Khoder-Agha, F.; Khosrowabadi, E.; Mennerich, D.; Harrus, D.; Noel, M.; Dimova, E.Y.; Glumoff, T.; Harduin-Lepers, A.; Kietzmann, T.; Kellokumpu, S. A Golgi-associated redox switch regulates catalytic activation and cooperative functioning of ST6Gal-I with B4GalT-I (2019), Redox Biol., 24, 101182 .
[Montgomery 2017] Montgomery, A.P.; Skropeta, D.; Yu, H. Transition state-based ST6Gal I inhibitors Mimicking the phosphodiester linkage with a triazole or carbamate through an enthalpy-entropy compensation (2017), Sci. Rep., 7, 14428 .
[Huang 2020] Huang, W.; Sun, L.; Wang, B.; Ma, Y.; Yao, D.; Han, W.; Wang, L. Ginsenosides, potent inhibitors of sialyltransferase (2020), Z. Naturforsch. C, 75, 41-49 .
[Chen 2021] Chen, X.; Wang, L.; Yu, X.; Wang, S.; Zhang, J. Caveolin-1 facilitates cell migration by upregulating nuclear receptor 4A2/retinoid X receptor alpha-mediated beta-galactoside alpha2,6-sialyltransferase I expression in human hepatocarcinoma cells (2021), Int. J. Biochem. Cell Biol., 137, 106027 .
[Schachter 1983] Schachter, H.; Narasimhan, S.; Gleeson, P.; Vella, G. Glycosyltransferases involved in elongation of N-glycosidically linked oligosaccharides of the complex or N-acetyllactosamine type (1983), Methods Enzymol., 98, 98-134 .